# PCP4
Organism: Homo sapiens
Identifier: P48539
Protein name: Calmodulin regulator protein PCP4

Regulation collected from pathway and interaction resources:
- RORA (Nuclear receptor ROR-alpha) induces transcription of PCP4 [SIGNOR; PMID 19381306]
- Binding partners, no direction known: CALM1 [HINT, HPRD; PMID 27876793, 14551202]

Intercellular roles and location: intracellular